# Cadherin signaling
KEGG reference pathway map04519

Interactions and regulation (gene names of Homo sapiens (human))
- The complex of WASF1 + ABI2 + BRK1 + NCKAP1/NCKAP1L + CYFIP1/CYFIP2 activates ARPC5 group (ARPC5, ARPC4, ARPC3, ARPC1B, ACTR3, ACTR2, ARPC2, ARPC1A, ACTR3B, ACTR3C, ARPC5L).
- ARPC5 group activates ACTB/ACTG1.
- WNT16 group (WNT16, WNT4, WNT1, WNT2, WNT3, WNT5A, WNT6, WNT7A, WNT7B, WNT8A, WNT8B, WNT10B, WNT11, WNT2B, WNT9A, WNT9B, WNT10A, WNT5B, WNT3A) activates the complex of LRP6/LRP5 + FZD10 group (FZD10, FZD2, FZD5, FZD3, FZD1, FZD4, FZD6, FZD7, FZD8, FZD9).
- The complex of LRP6/LRP5 + FZD10 group activates DVL1/DVL2/DVL3.
- DVL1/DVL2/DVL3 inhibits the complex of GSK3B + AXIN1/AXIN2 + APC2/APC.
- CDH2 group (CDH2, CDH3, CDH4, CDH5, CDH6, CDH7, CDH8, CDH9, CDH10, CDH11, CDH12, CDH13, CDH15, CDH16, CDH17, CDH18, CDH20, CDH19, CDH26, CDH23, CDH24, CDH22, CDH1) dissociates from CTNND1/CTNND2 and CTNNB1.
- CTNND1/CTNND2 activates VAV3/VAV1/VAV2.
- CTNND1/CTNND2 inhibits RHOA.
- VAV3/VAV1/VAV2 activates CDC42 and RAC1/RAC2/RAC3.
- RHOA activates ROCK1/ROCK2.
- ROCK1/ROCK2 indirectly activates CHUK/IKBKB/IKBKG.
- CHUK/IKBKB/IKBKG phosphorylates NFKBIA.
- NFKBIA dissociates from the complex of NFKB1 + RELA.
- CTNNB1 indirectly activates CTNNB1.
- CTNNB1 dissociates from CTNNA1/CTNNA2/CTNNA3.
- CTNNB1 activates the complex of LEF1 group (LEF1, TCF7, TCF7L2, TCF7L1) + CREBBP/EP300.
- CTNNA1/CTNNA2/CTNNA3 inhibits CHUK/IKBKB/IKBKG.
- GSK3B inhibits CTNNB1 by phosphorylation.
- The complex of PCDHAC2 group (PCDHAC2, PCDHAC1, PCDHA13, PCDHA12, PCDHA11, PCDHA10, PCDHA8, PCDHA7, PCDHA6, PCDHA5, PCDHA4, PCDHA3, PCDHA2, PCDHA1, PCDHA9) + PCDHB5 group (PCDHB5, PCDHB1, PCDHB15, PCDHB14, PCDHB13, PCDHB12, PCDHB11, PCDHB10, PCDHB9, PCDHB8, PCDHB7, PCDHB6, PCDHB4, PCDHB3, PCDHB2, PCDHB16) + PCDHGA12 group (PCDHGA12, PCDHGC3, PCDHGC5, PCDHGC4, PCDHGB7, PCDHGB6, PCDHGB5, PCDHGB3, PCDHGB2, PCDHGB1, PCDHGA11, PCDHGA10, PCDHGA9, PCDHGA7, PCDHGA6, PCDHGA5, PCDHGA4, PCDHGA3, PCDHGA2, PCDHGA1, PCDHGB4, PCDHGA8) inhibits PTK2B and PTK2.
- PTK2B inhibits RAC1/RAC2/RAC3.
- PTK2B inhibits GSK3B by phosphorylation.
- RAC1/RAC2/RAC3 activates WASF1.
- PCDHGC3/PCDHGC5/PCDHGC4 indirectly activates AXIN1/AXIN2.
- AXIN1/AXIN2 activates the complex of GSK3B + APC2/APC + CSNK1A1L/CSNK1A1.
- PCDHGA12 group inhibits CTNNB1.
- PPP1R1B inhibits PPP1CA/PPP1CB/PPP1CC.
- CDH2 group binds CTNNB1, JUP and CTNND1/CTNND2.
- CDH2 group activates EGFR/ERBB2, FGFR1, MET, FLT4/KDR, IGF1R and PDGFRA/PDGFRB.
- CTNND1/CTNND2 activates ARHGAP35.
- ARHGAP35 inhibits RHOA.
- JUP binds CTNNA1/CTNNA2/CTNNA3.
- CTNNA1/CTNNA2/CTNNA3 binds WTIP/AJUBA/LIMD1, ACTB/ACTG1 and FMN1 group (FMN1, AFDN, LIMA1, TJP1, VCL, ACTN4, ACTN1).
- CTNNA1/CTNNA2/CTNNA3 activates the complex of WWC1 + NF2.
- WTIP/AJUBA/LIMD1 indirectly activates the complex of TEAD1 group (TEAD1, TEAD4, TEAD3, TEAD2) + YAP1/WWTR1.
- WTIP/AJUBA/LIMD1 inhibits the complex of LATS2/LATS1 + MOB1A/MOB1B.
- The complex of LATS2/LATS1 + MOB1A/MOB1B inhibits the complex of TEAD1 group + YAP1/WWTR1 by phosphorylation.
- FMN1 group binds ACTB/ACTG1.
- CTNNB1 binds CTNNA1/CTNNA2/CTNNA3.
- WWC1 activates the complex of LATS2/LATS1 + MOB1A/MOB1B.
- NF2 activates the complex of SAV1 + STK3.
- The complex of SAV1 + STK3 activates LATS2/LATS1 by phosphorylation.
- PCDH11X group (PCDH11X, PCDH1, PCDH7, PCDH9, PCDH20, PCDH11Y) inhibits PPP1CA/PPP1CB/PPP1CC and CTNNB1.
- PCDH17 group (PCDH17, PCDH8, PCDH12, PCDH18, PCDH19, PCDH10) indirectly activates the complex of GSK3B + APC2/APC + CSNK1A1L/CSNK1A1.
- PCDH8 activates TAOK3/TAOK1/TAOK2.
- PCDH8 binds CDH2/CDH11.
- TAOK3/TAOK1/TAOK2 activates MAP2K3 by phosphorylation.
- MAP2K3 activates MAPK14 group (MAPK14, MAPK11, MAPK13, MAPK12) by phosphorylation.
- MAPK14 group activates the complex of CDH2 + PCDH8 + TAOK3/TAOK1/TAOK2.
- EGFR/ERBB2 indirectly activates RRAS2 group (RRAS2, MRAS, HRAS, KRAS, NRAS, RRAS).
- RRAS2 group activates RAF1.
- RAF1 activates MAP2K1/MAP2K2 by phosphorylation.
- MAP2K1/MAP2K2 activates MAPK1/MAPK3 by phosphorylation.
- PCDH10 binds CDH2 and the complex of WASF1 + ABI2 + BRK1 + NCKAP1/NCKAP1L + CYFIP1/CYFIP2.
- The complex of WASF1 + ABI2 + BRK1 + NCKAP1/NCKAP1L + CYFIP1/CYFIP2 activates ARPC5 group.
- ACTB/ACTG1 indirectly activates CDH2 and GABRR3 group (GABRR3, GABRA1, GABRA2, GABRA3, GABRA4, GABRA5, GABRA6, GABRB1, GABRB2, GABRB3, GABRD, GABRE, GABRG1, GABRG2, GABRG3, GABRP, GABRR1, GABRR2, GABRQ).
- PCDH19 binds GABRR3 group and the complex of WASF1 + ABI2 + BRK1 + NCKAP1/NCKAP1L + CYFIP1/CYFIP2.
- DSG1 binds ERBIN.
- ERBIN inhibits SHOC2.
- SHOC2 activates RRAS2 group.
- DSG3 binds PKP1.
- PKP1 inhibits the complex of YWHAQ group (YWHAQ, YWHAB, YWHAE, YWHAG, YWHAH, YWHAZ) + YAP1/WWTR1.
- PKP2 indirectly activates YAP1/WWTR1.
- PCDH15 binds CDH23.
- CDH23 binds USH1C/USH1G.
- USH1C/USH1G binds MYO1H group (MYO1H, MYO1B, MYO1F, MYO1A, MYO1C, MYO1D, MYO1E, MYO7A, MYO1G).
- CDH23 binds PCDH15.
- PCDH15 binds the complex of LHFPL2 group (LHFPL2, LHFPL6, LHFPL5, LHFPL1, LHFPL4, LHFPL3) + TMIE + TMC6 group (TMC6, TMC1, TMC2, TMC8, TMC4, TMC3, TMC5, TMC7) + CIB2.
- WNT16 group activates the complex of LRP6/LRP5 + FZD10 group.
- The complex of LRP6/LRP5 + FZD10 group indirectly activates CTNNB1.
- CTNNB1 activates the complex of LEF1 group + CREBBP/EP300.
- The complex of DSG4 group (DSG4, DSG1, DSG2, DSG3) + DSC1/DSC2/DSC3 binds the complex of PKP3/PKP1/PKP2 + DSP + JUP.
- The complex of DSG4 group + DSC1/DSC2/DSC3 indirectly activates GJA1 and SCN3B group (SCN3B, SCN1B, SCN2B, SCN4B, SCN5A).
- The complex of PKP3/PKP1/PKP2 + DSP + JUP binds KRT71 group (KRT71, KRT74, KRT40, KRT72, KRT80, KRT25, KRT28, DES, KRT24, KRT78, KRT23, KRT6C, KRT73, KRT79, KRT27, KRT26, KRT77, KRT1, KRT2, KRT3, KRT4, KRT5, KRT6A, KRT6B, KRT7, KRT8, KRT9, KRT10, KRT12, KRT13, KRT14, KRT15, KRT16, KRT17, KRT18, KRT19, KRT31, KRT32, KRT33A, KRT33B, KRT34, KRT35, KRT81, KRT82, KRT83, KRT84, KRT85, KRT86, KRT39, KRT76, KRT20, VIM, KRT38, KRT37, KRT36, KRT75, 100653049).
- JUP inhibits CTNNB1.
- DCHS2/DCHS1 binds FAT4.
- FAT4 binds AMOTL1/AMOTL2, the complex of MPDZ + PALS1 and ATN1/RERE.
- CELSR3/CELSR2/CELSR1 binds the complex of CELSR3/CELSR2/CELSR1 + VANGL2/VANGL1.
- FAT3/FAT1 binds ATN1/RERE, ABI2 group (ABI2, NCKAP1, CYFIP1, CYFIP2, NCKAP1L, BRK1, WASF1) and EVL/ENAH/VASP.
- VANGL2/VANGL1 activates PRICKLE1 group (PRICKLE1, PRICKLE2, PRICKLE4, PRICKLE3).
- WNT5A/WNT11/WNT5B activates the complex of CELSR3/CELSR2/CELSR1 + FZD10 group.
- The complex of CELSR3/CELSR2/CELSR1 + FZD10 group activates the complex of DVL1/DVL2/DVL3 + ANKRD6.
- The complex of DVL1/DVL2/DVL3 + ANKRD6 activates DAAM1/DAAM2.
- The complex of DVL1/DVL2/DVL3 + ANKRD6 indirectly activates RAC1/RAC2/RAC3.
- DAAM1/DAAM2 dissociates from RHOA.
- RHOA indirectly activates MAPK8/MAPK9/MAPK10.
- RAC1/RAC2/RAC3 indirectly activates MAPK8/MAPK9/MAPK10.

Orthologs on the map
- wingless-type MMTV integration site family, member 2 (WNT2, K00182): human WNT2, WNT2B
- wingless-type MMTV integration site family, member 3 (WNT3, K00312): human WNT3, WNT3A
- wingless-type MMTV integration site family, member 4 (WNT4, K00408): human WNT4
- wingless-type MMTV integration site family, member 5 (WNT5, K00444): human WNT5A, WNT5B
- wingless-type MMTV integration site family, member 6 (WNT6, K00445): human WNT6
- wingless-type MMTV integration site family, member 7 (WNT7, K00572): human WNT7A, WNT7B
- wingless-type MMTV integration site family, member 8 (WNT8, K00714): human WNT8A, WNT8B
- wingless-type MMTV integration site family, member 9 (WNT9, K01064): human WNT9A, WNT9B
- wingless-type MMTV integration site family, member 10 (WNT10, K01357): human WNT10B, WNT10A
- wingless-type MMTV integration site family, member 11 (WNT11, K01384): human WNT11
- wingless-type MMTV integration site family, member 16 (WNT16, K01558): human WNT16
- adenomatosis polyposis coli protein (APC, K02085): human APC2, APC
- catenin beta 1 (CTNNB1, K02105): human CTNNB1
- axin 1 (AXIN1, K02157): human AXIN1
- frizzled 2 (FZD2, K02235): human FZD2
- frizzled 3 (FZD3, K02329): human FZD3
- segment polarity protein dishevelled (DVL, K02353): human DVL1, DVL2, DVL3
- frizzled 4 (FZD4, fz4, K02354): human FZD4
- frizzled 5/8 (FZD5_8, fz2, K02375): human FZD5, FZD8
- frizzled 6 (FZD6, K02376): human FZD6
- frizzled 1/7 (FZD1_7, fz, K02432): human FZD1, FZD7
- nuclear factor NF-kappa-B p105 subunit (NFKB1, K02580): human NFKB1
- transcription factor 7 (TCF7, TCF-1, K02620): human TCF7
- GTPase HRas (HRAS, K02833): human HRAS
- frizzled 9/10 (FZD9_10, CD349_50, K02842): human FZD10, FZD9
- low density lipoprotein receptor-related protein 5/6 (LRP5_6, K03068): human LRP6, LRP5
- glycogen synthase kinase 3 beta (GSK3B, K03083) [EC 2.7.11.26]: human GSK3B
- wingless-type MMTV integration site family, member 1 (WNT1, K03209): human WNT1
- epidermal growth factor receptor (EGFR, ERBB1, K04361) [EC 2.7.10.1]: human EGFR
- fibroblast growth factor receptor 1 (FGFR1, CD331, K04362) [EC 2.7.10.1]: human FGFR1
- platelet-derived growth factor receptor alpha (PDGFRA, CD140A, K04363) [EC 2.7.10.1]: human PDGFRA
- RAF proto-oncogene serine/threonine-protein kinase (RAF1, K04366) [EC 2.7.11.1]: human RAF1
- mitogen-activated protein kinase kinase 1 (MAP2K1, MEK1, K04368) [EC 2.7.12.2]: human MAP2K1
- mitogen-activated protein kinase kinase 2 (MAP2K2, MEK2, K04369) [EC 2.7.12.2]: human MAP2K2
- mitogen-activated protein kinase 1/3 (ERK, MAPK1_3, K04371) [EC 2.7.11.24]: human MAPK1, MAPK3; budding yeast FUS3, KSS1
- axin 2 (AXIN2, K04385): human AXIN2
- Ras-related C3 botulinum toxin substrate 1 (RAC1, K04392): human RAC1
- cell division control protein 42 (CDC42, K04393): human CDC42; budding yeast CDC42
- serine/threonine kinase 3 (STK3, MST2, K04412): human STK3
- thousand and one amino acid protein kinase (TAO, K04429) [EC 2.7.11.1]: human TAOK3, TAOK1, TAOK2
- mitogen-activated protein kinase kinase 3 (MAP2K3, MKK3, K04432) [EC 2.7.12.2]: human MAP2K3
- mitogen-activated protein kinase 8/9/10 (c-Jun N-terminal kinase) (JNK, K04440) [EC 2.7.11.24]: human MAPK8, MAPK9, MAPK10
- p38 MAP kinase (P38, K04441) [EC 2.7.11.24]: human MAPK14, MAPK11, MAPK13, MAPK12; budding yeast HOG1
- inhibitor of nuclear factor kappa-B kinase subunit alpha (IKBKA, IKKA, K04467) [EC 2.7.11.10]: human CHUK
- transcription factor 7-like 1 (TCF7L1, K04490): human TCF7L1
- transcription factor 7-like 2 (TCF7L2, K04491): human TCF7L2
- lymphoid enhancer-binding factor 1 (LEF1, K04492): human LEF1
- E1A/CREB-binding protein (EP300, CREBBP, K04498) [EC 2.3.1.48]: human CREBBP, EP300
- presenilin 1 (PSEN1, PS1, K04505) [EC 3.4.23.-]: human PSEN1
- vang-like (VANGL, K04510): human VANGL2, VANGL1
- prickle (PRICKLE, K04511): human PRICKLE1, PRICKLE2, PRICKLE4, PRICKLE3
- dishevelled associated activator of morphogenesis (DAAM, K04512): human DAAM1, DAAM2
- Ras homolog gene family, member A (RHOA, K04513): human RHOA; budding yeast RHO1
- Rho-associated protein kinase 1 (ROCK1, K04514) [EC 2.7.11.39]: human ROCK1, ROCK2
- presenilin 2 (PSEN2, PS2, K04522) [EC 3.4.23.-]: human PSEN2
- cadherin EGF LAG seven-pass G-type receptor 1 (CELSR1, K04600): human CELSR1
- cadherin EGF LAG seven-pass G-type receptor 2 (CELSR2, K04601): human CELSR2
- cadherin EGF LAG seven-pass G-type receptor 3 (CELSR3, K04602): human CELSR3
- frizzled (FZDN, fz3, K04690)
- NF-kappa-B inhibitor alpha (NFKBIA, K04734): human NFKBIA
- transcription factor p65 (RELA, K04735): human RELA
- voltage-gated sodium channel type V alpha (SCN5A, NAV1.5, K04838): human SCN5A
- voltage-gated sodium channel type I beta (SCN1B, K04845): human SCN1B
- voltage-gated sodium channel type II beta (SCN2B, K04846): human SCN2B
- voltage-gated sodium channel type III beta (SCN3B, K04847): human SCN3B
- voltage-gated sodium channel type IV beta (SCN4B, K04848): human SCN4B
- receptor tyrosine-protein kinase erbB-2 (ERBB2, HER2, K05083) [EC 2.7.10.1]: human ERBB2
- insulin-like growth factor 1 receptor (IGF1R, CD221, K05087) [EC 2.7.10.1]: human IGF1R
- platelet-derived growth factor receptor beta (PDGFRB, CD140B, K05089) [EC 2.7.10.1]: human PDGFRB
- FMS-like tyrosine kinase 4 (FLT4, VEGFR3, K05097) [EC 2.7.10.1]: human FLT4
- kinase insert domain protein receptor (KDR, VEGFR2, K05098) [EC 2.7.10.1]: human KDR
- proto-oncogene tyrosine-protein kinase Met (MET, HGFR, K05099) [EC 2.7.10.1]: human MET
- RYK receptor-like tyrosine kinase (RYK, K05128) [EC 2.7.10.1]: human RYK
- gamma-aminobutyric acid receptor subunit alpha (GABRA, K05175): human GABRA1, GABRA2, GABRA3, GABRA4, GABRA5, GABRA6
- gamma-aminobutyric acid receptor subunit beta (GABRB, K05181): human GABRB1, GABRB2, GABRB3
- gamma-aminobutyric acid receptor subunit delta (GABRD, K05184): human GABRD
- gamma-aminobutyric acid receptor subunit epsilon (GABRE, K05185): human GABRE
- gamma-aminobutyric acid receptor subunit gamma (GABRG, K05186): human GABRG1, GABRG2, GABRG3
- gamma-aminobutyric acid receptor subunit pi (GABRP, K05189): human GABRP
- gamma-aminobutyric acid receptor subunit rho (GABRR, K05190): human GABRR3, GABRR1, GABRR2
- gamma-aminobutyric acid receptor subunit theta (GABRQ, K05192): human GABRQ
- atrophin-1 (dentatorubral-pallidoluysian atrophy protein) (DRPLA, K05626): human ATN1
- arginine-glutamic acid dipeptide repeats protein (RERE, K05628): human RERE
- cadherin 1, type 1, E-cadherin (CDH1, CDHE, K05689): human CDH1
- catenin (cadherin-associated protein), delta 1 (CTNND1, K05690): human CTNND1
- catenin alpha (CTNNA, K05691): human CTNNA1, CTNNA2, CTNNA3
- actin beta/gamma 1 (ACTB_G1, K05692): human ACTB, ACTG1
- actinin alpha 1/4 (ACTN1_4, K05699): human ACTN4, ACTN1, ACTN2, ACTN3
- vinculin (VCL, K05700): human VCL
- tight junction protein 1 (TJP1, ZO1, K05701): human TJP1
- afadin (AF6, MLLT4, K05702): human AFDN
- focal adhesion kinase 1 (PTK2, FAK, K05725) [EC 2.7.10.2]: human PTK2
- guanine nucleotide exchange factor VAV (VAV, K05730): human VAV3, VAV1, VAV2
- glucocorticoid receptor DNA-binding factor 1 (ARHGAP35, GRLF1, K05732): human ARHGAP35
- enabled (ENAH, MENA, K05746): human ENAH
- cytoplasmic FMR1 interacting protein (CYFIP, K05749): human CYFIP1, CYFIP2; budding yeast KRE28
- NCK-associated protein 1 (NCKAP1, NAP125, K05750): human NCKAP1, NCKAP1L
- abl interactor 2 (ABI2, K05751): human ABI2
- chromosome 3 open reading frame 10 (C3ORF10, HSPC300, K05752): human BRK1
- WAS protein family, member 1 (WASF1, K05753): human WASF1
- actin related protein 2/3 complex, subunit 5 (ARPC5, K05754): human ARPC5, ARPC5L; budding yeast ARC15
- actin related protein 2/3 complex, subunit 4 (ARPC4, K05755): human ARPC4; budding yeast ARC19
- actin related protein 2/3 complex, subunit 3 (ARPC3, K05756): human ARPC3; budding yeast ARC18
- actin related protein 2/3 complex, subunit 1A/1B (ARPC1A_B, K05757): human ARPC1B, ARPC1A; budding yeast ARC40
- actin related protein 2/3 complex, subunit 2 (ARPC2, K05758): human ARPC2; budding yeast ARC35
- focal adhesion kinase 2 (PTK2B, FAK2, K05871) [EC 2.7.10.2]: human PTK2B
- MAGUK p55 subfamily member 5 (MPP5, PALS1, K06091): human PALS1
- multiple PDZ domain protein (MPDZ, MUPP1, K06095): human MPDZ
- angiomotin like (AMOTL, K06104): human AMOTL1, AMOTL2
- presenilin enhancer 2 (PSENEN, PEN2, K06170): human PSENEN
- nicastrin (NCSTN, K06171): human NCSTN
- gamma-secretase subunit APH-1 (APH1, K06172): human APH1A, APH1B
- serine/threonine-protein phosphatase PP1 catalytic subunit (PPP1C, K06269) [EC 3.1.3.16]: human PPP1CA, PPP1CB, PPP1CC; budding yeast PPZ2, GLC7, PPZ1, PPQ1
- vasodilator-stimulated phosphoprotein (VASP, K06274): human VASP
- cadherin 5, type 2, VE-cadherin (CDH5, CD144, K06533): human CDH5
- 14-3-3 protein epsilon (YWHAE, K06630): human YWHAE; budding yeast BMH2, BMH1
- MOB kinase activator 1 (MOB1, Mats, K06685): human MOB1A, MOB1B; budding yeast MOB1
- disintegrin and metalloproteinase domain-containing protein 10 (ADAM10, CD156c, K06704) [EC 3.4.24.81]: human ADAM10
- cadherin 2, type 1, N-cadherin (CDH2, CDHN, K06736): human CDH2
- cadherin 3, type 1, P-cadherin (CDH3, K06796): human CDH3
- cadherin 4, type 1, R-cadherin (CDH4, K06797): human CDH4
- cadherin 6, type 2, K-cadherin (CDH6, K06798): human CDH6
- cadherin 7, type 2 (CDH7, K06799): human CDH7
- cadherin 8, type 2 (CDH8, K06800): human CDH8
- cadherin 9, type 2, T1-cadherin (CDH9, K06801): human CDH9
- cadherin 10, type 2, T2-cadherin (CDH10, K06802): human CDH10
- cadherin 11, type 2, OB-cadherin (CDH11, K06803): human CDH11
- cadherin 12, type 2, N-cadherin 2 (CDH12, K06804): human CDH12
- cadherin 18, type 2 (CDH18, K06805): human CDH18
- cadherin 19, type 2 (CDH19, K06806): human CDH19
- cadherin 20, type 2 (CDH20, K06807): human CDH20
- cadherin 13, H-cadherin (CDH13, K06808): human CDH13
- cadherin 15, M-cadherin (CDH15, CDH3, K06809): human CDH15
- cadherin 16, KSP-cadherin (CDH16, K06810): human CDH16
- cadherin 17, LI cadherin (CDH17, K06811): human CDH17
- cadherin 22 (CDH22, K06812): human CDH22
- cadherin 23 (CDH23, USH1D, K06813): human CDH23
- cadherin-like 24 (CDH24, K06814): human CDH24
- inhibitor of nuclear factor kappa-B kinase subunit beta (IKBKB, IKKB, K07209) [EC 2.7.11.10]: human IKBKB
- inhibitor of nuclear factor kappa-B kinase subunit gamma (IKBKG, IKKG, K07210): human IKBKG
- gap junction alpha-1 protein (GJA1, CX43, K07372): human GJA1
- desmoglein 1 (DSG1, K07596): human DSG1
- desmoglein 2 (DSG2, K07597): human DSG2
- desmoglein 3 (DSG3, K07598): human DSG3
- desmoglein 4 (DSG4, K07599): human DSG4
- desmocollin 1 (DSC1, K07600): human DSC1
- desmocollin 2 (DSC2, K07601): human DSC2
- desmocollin 3 (DSC3, K07602): human DSC3
- type I keratin, acidic (KRT1, K07604): human 100653049, KRT40, KRT25, KRT28, KRT24, KRT23, KRT27, KRT26, KRT9, KRT10, KRT12, KRT13, KRT14, KRT15, KRT16, KRT17, KRT18, KRT19, KRT31, KRT32, KRT33A, KRT33B, KRT34, KRT35, KRT39, KRT20, KRT38, KRT37, KRT36
- type II keratin, basic (KRT2, K07605): human KRT71, KRT74, KRT72, KRT80, KRT78, KRT6C, KRT73, KRT79, KRT77, KRT1, KRT2, KRT3, KRT4, KRT5, KRT6A, KRT6B, KRT7, KRT8, KRT81, KRT82, KRT83, KRT84, KRT85, KRT86, KRT76, KRT75
- vimentin (VIM, K07606): human VIM
- desmin (DES, K07610): human DES
- GTPase KRas (KRAS, KRAS2, K07827): human KRAS; budding yeast RAS2, RAS1
- GTPase NRas (NRAS, K07828): human NRAS
- Ras-related protein R-Ras (RRAS, K07829): human RRAS
- Ras-related protein R-Ras2 (RRAS2, TC21, K07830): human RRAS2
- Ras-related protein M-Ras (MRAS, K07831): human MRAS
- Ras-related C3 botulinum toxin substrate 2 (RAC2, K07860): human RAC2
- Ras-related C3 botulinum toxin substrate 3 (RAC3, K07861): human RAC3
- serine/threonine-protein kinase LATS1/2 (LATS1_2, Wts, K08791) [EC 2.7.11.1]: human LATS2, LATS1
- casein kinase 1, alpha (CSNK1A, K08957) [EC 2.7.11.1]: human CSNK1A1L, CSNK1A1
- transcriptional enhancer factor (TEAD, K09448): human TEAD1, TEAD4, TEAD3, TEAD2; budding yeast TEC1
- junction plakoglobin (JUP, PG, K10056): human JUP
- myosin I (MYO1, K10356): human MYO1H, MYO1B, MYO1F, MYO1A, MYO1C, MYO1D, MYO1E, MYO1G; budding yeast MYO3, MYO5
- myosin VIIa (MYO7A, USH1B, K10359): human MYO7A
- formin 1 (FMN1, K10367): human FMN1
- desmoplakin (DSP, K10381): human DSP
- plakophilin 1 (PKP1, K10387): human PKP1
- plakophilin 2 (PKP2, K12642): human PKP2
- erbb2-interacting protein (ERBIN, ERBB2IP, K12796): human ERBIN
- protein phosphatase 1 regulatory subunit 1B (PPP1R1B, DARPP32, K15494): human PPP1R1B
- 14-3-3 protein beta/theta/zeta (YWHAB_Q_Z, K16197): human YWHAQ, YWHAB, YWHAZ
- 14-3-3 protein gamma/eta (YWHAG_H, K16198): human YWHAG, YWHAH
- protocadherin alpha (PCDHA, K16493): human PCDHAC2, PCDHAC1, PCDHA13, PCDHA12, PCDHA11, PCDHA10, PCDHA8, PCDHA7, PCDHA6, PCDHA5, PCDHA4, PCDHA3, PCDHA2, PCDHA1, PCDHA9
- protocadherin beta (PCDHB, K16494): human PCDHB5, PCDHB1, PCDHB15, PCDHB14, PCDHB13, PCDHB12, PCDHB11, PCDHB10, PCDHB9, PCDHB8, PCDHB7, PCDHB6, PCDHB4, PCDHB3, PCDHB2, PCDHB16
- protocadherin gamma subfamily A (PCDHGA, K16495): human PCDHGA12, PCDHGA11, PCDHGA10, PCDHGA9, PCDHGA7, PCDHGA6, PCDHGA5, PCDHGA4, PCDHGA3, PCDHGA2, PCDHGA1, PCDHGA8
- protocadherin gamma subfamily B (PCDHGB, K16496): human PCDHGB7, PCDHGB6, PCDHGB5, PCDHGB3, PCDHGB2, PCDHGB1, PCDHGB4
- protocadherin gamma subfamily C (PCDHGC, K16497): human PCDHGC3, PCDHGC5, PCDHGC4
- protocadherin delta 1 (PCDHD1, K16498): human PCDH11X, PCDH1, PCDH7, PCDH9, PCDH20, PCDH11Y
- protocadherin 12/17/18, delta 2 (PCDH12_17_18, K16499): human PCDH17, PCDH8, PCDH12, PCDH18, PCDH19, PCDH10
- protocadherin-15 (PCDH15, USH1F, K16500): human PCDH15
- protocadherin Fat 1/3 (FAT1_3, K16506): human FAT3, FAT1, FAT2
- protocadherin-16/23 (DCHS1_2, PCDH16_23, K16507): human DCHS2, DCHS1
- protocadherin Fat 4 (FAT4, K16669): human FAT4
- LIM domain-containing protein (AJUBA, LIMD1, K16682): human WTIP, AJUBA, LIMD1
- merlin (NF2, K16684): human NF2
- protein KIBRA (WWC1, K16685): human WWC1
- scaffold protein salvador (SAV1, Sav, K16686): human SAV1
- transcriptional coactivator YAP1 (YAP1, Yki, K16687): human YAP1
- WW domain-containing transcription regulator protein 1 (WWTR1, TAZ, K16820): human WWTR1
- actin-related protein 2 (ACTR2, ARP2, K17260): human ACTR2; budding yeast ARP2
- Rho-associated protein kinase 2 (ROCK2, K17388) [EC 2.7.11.39]: human ROCK2
- actin-related protein 3 (ACTR3, ARP3, K18584): human ACTR3, ACTR3B, ACTR3C; budding yeast ARP3
- leucine-rich repeat protein SHOC2 (SHOC2, SUR8, K19613): human SHOC2
- ankyrin repeat domain-containing protein 6 (ANKRD6, K21435): human ANKRD6
- harmonin (USH1C, K21877): human USH1C
- Usher syndrome type-1G protein (USH1G, K21878): human USH1G
- transmembrane channel-like protein (TMC, K21988): human TMC6, TMC1, TMC2, TMC8, TMC4, TMC3, TMC5, TMC7
- cadherin 26 (CDH26, K22658): human CDH26
- LIM domain and actin-binding protein 1 (LIMA1, EPLIN, K23026): human LIMA1
- Ena/VASP-like protein (EVL, K23487): human EVL
- catenin delta-2 (CTNND2, K23491): human CTNND2
- calcium and integrin-binding protein 2 (CIB2, K23837): human CIB2
- LHFPL tetraspan subfamily member protein (LHFPL, K23893): human LHFPL2, LHFPL6, LHFPL5, LHFPL1, LHFPL4, LHFPL3
- transmembrane inner ear expressed protein (TMIE, K23907): human TMIE
- protocadherin-8, delta 2 (PCDH8, K28835): human PCDH8
- protocadherin-10, delta 2 (PCDH10, K28836): human PCDH10
- protocadherin-19, delta 2 (PCDH19, K28837): human PCDH19
- protocadherin Fat 2 (FAT2, K28839): human FAT2
- plakophilin 3 (PKP3, K28841): human PKP3

References
- PubMed ids linked to this entry: 16942809, 21173574, 22069509, 23481195, 23524961, 27942226, 28603077, 29421162, 31028357, 37255594, 37970977, 39768206, 32664346, 32694982, 33871677, 34631720, 34765046
